Chlorfenvinphos
Rattus norvegicus, Comparative Toxicogenomics Database, MeSH D002709

Chlorfenvinphos results in decreased activity of protein:
- Ache (PMID 16201202)
